Fatty acid elongation
Organism: Homo sapiens
Source: KEGG-PC, pathway

Members (15):
1. ACAA2, ACADM, ACADSB, ACADVL, ACAT1, ACOT2, ACSL4, BAAT, E9PF18, ECHS1, EHHADH, HADH, HADHA, MECR, PPT1